The unfolded protein response (UPR) pathway in Cryptococcus
The unfolded protein response (UPR) pathway in Cryptococcus. Seon Ah Cheon, et al. Virulence. 2014 Feb 15;5(2):341-350. PMC3956512, F1

Figure 1. Unfolded protein response (UPR) pathways in eukaryotes. (A) The mammalian UPR pathway consists of three ER-transmembrane sensor proteins, IRE1, PERK, and ATF6. Activation of IRE1 cleaves the 26 nt intron of XBP1u mRNA, and the activated XBP1s bZIP transcription factor upregulates many essential UPR target genes. On the other hand, the translated XBP1u protein appears to sequester XBP1s protein in the cytosol. IRE1 also controls selective mRNA decay (RIDD). Activation of PERK blocks general protein synthesis and increases the specific translation of ATF4 mRNA via phosphorylation of eIF2α. The ATF4 bZIP transcription factor induces expression of UPR target genes. ATF6 is a type II ER transmembrane protein with a bZIP domain. Upon ER stress, ATF6 is translocated to the Golgi and processed proteolytically by site-1 protease (S1P) and site-2 protease (S2P); the ATF6 fragment with the bZIP domain (ATF6f) is then released and translocates to the nucleus to activate UPR genes. (B) The UPR pathway in Arabidopsis thaliana consists of two branches: one involving endoribonuclease IRE1 and the other involving the proteolytic processing of membrane-associated bZIP transcription factors (bZIP17/28). Upon ER stress, IRE1 removes the 23 nt intron of bZIP60 mRNA, resulting in a bZIP protein lacking a transmembrane domain (bZIP60s) via frameshift translation. The bZIP60s transcription factor translocates to the nucleus to activate UPR target genes. Similar to mammalian ATF6, the membrane-associated bZIP transcription factors (bZIP17/28) are processed at the Golgi by S1P and S2P, releasing the truncated versions of bZIP17/28 into the nucleus to activate UPR target genes. Regulated IRE1-dependent decay of specific mRNAs in Arabidopsis has also been observed recently. (C) The yeast Saccharomyces UPR pathway is composed of the Ire1 kinase and the Hac1 bZIP transcription factor. Accumulation of unfolded or misfolded proteins in the ER lumen causes Ire1 to dimerize and trans-autophosphorylate through its kinase domain. The activated Ire1 kinase removes the unconventional intron (252 nt) of the HAC1 mRNA and a tRNA ligase, Rlg1, joins the two exons without the help of conventional spliceosomes. Spliced HAC1 mRNA is translated to produce an active Hac1 protein, which translocates to the nucleus to upregulate expression of UPR target genes encoding ER-resident chaperones and other proteins. “K” and “R” in Ire1 indicate the kinase and ribonuclease domains, respectively.

Candidate Homo sapiens genes, from OCR of the figure and alias matching: ATF6, XBP1, EIF2A, ATF4
